campesine D + reduced [NADPH--hemoprotein reductase] + O2 = campesine G + oxidized [NADPH--hemoprotein reductase] + 2 H2O + H(+)
Rhea reaction RHEA:82843

Left side:
- campesine D [campesine D(1+)]: CHEBI:232513; formula C35H49N6O, charge 1; SMILES CC(=O)N1C[C@@H]2CC34c5ccccc5N[C@@H]3N3C[C@H](C(C)C)[NH+](C)CC3CC43c4ccccc4N[C@@H]3N2C[C@@H]1C(C)C
- reduced [NADPH--hemoprotein reductase]: GENERIC:11964; reactive part FMNH2 (CHEBI:57618)
- O2 [dioxygen]: CHEBI:15379; formula O2, charge 0; SMILES O=O
Right side:
- campesine G [campesine G(1+)]: CHEBI:232517; formula C35H47N6O, charge 1; SMILES CC(=O)N1C[C@@H]2CC34c5ccccc5N[C@@H]3N3C[C@H](C(C)C)[NH+](C)CC3CC43C(=Nc4ccccc43)N2C[C@@H]1C(C)C
- oxidized [NADPH--hemoprotein reductase]: GENERIC:11965; reactive part FMN (CHEBI:58210)
- H(+) [hydron]: CHEBI:15378; formula H, charge 1; SMILES [H+]
- 2 x H2O [water]: CHEBI:15377; formula H2O, charge 0; SMILES O
Reaction SMILES (left to right): CC(=O)N1C[C@@H]2CC34C5=CC=CC=C5N[C@@H]3N3C[C@H](C(C)C)[NH+](C)CC3CC43C4=CC=CC=C4N[C@@H]3N2C[C@@H]1C(C)C.CC1=C(C)C=C2C(=C1)NC1=C(NC(=O)NC1=O)N2C[C@H](O)[C@H](O)[C@H](O)COP(=O)([O-])[O-].O=O>>CC(=O)N1C[C@@H]2CC34C5=CC=CC=C5N[C@@H]3N3C[C@H](C(C)C)[NH+](C)CC3CC43C4=CC=CC=C4/N=C\3N2C[C@@H]1C(C)C.CC1=C(C)C=C2C(=C1)/N=C1/C(=O)[N-]C(=O)N=C1N2C[C@H](O)[C@H](O)[C@H](O)COP(=O)([O-])[O-].[H]O[H].[H]O[H].[H+]
Status: approved, chemically balanced.

Enzymes curated in Swiss-Prot (1 proteins, 1 organisms):
- Aspergillus campestris (strain IBT 28561): cpsC, Cytochrome P450 monooxygenase cpsC (A0A2I1CSH6; physiological direction left-to-right; experimental; PMID:38527935)

Literature: PMID:38527935
